Compound: Isorhamnetin
KEGG compound C10084
Also called: 3-Methylquercetin; Quercetin 3'-methyl ether

## Properties
* Formula: C16H12O7
* Exact mass: 316.0583
* Mol weight: 316.26

## Classification
* Lipids > PK  Polyketides > PK12 Flavonoids > PK1211 Flavones and Flavonols
* Phytochemical compounds > Flavonoids > Flavonoids > Flavonols
* Dietary phytochemicals [br08012.html] > Flavonoids

## Cross-references
* CAS: 480-19-3
* PubChem: 12270
* ChEBI: 6052
* LIPIDMAPS: LMPK12110002
* KNApSAcK: C00004635
* PDB-CCD: IRH[PDBj]
* J-GLOBAL: J1.543A
